Organism: Homo sapiens
General function: Involved in acetyltransferase activity
Domains: Acetyltransf_2 (PF00797)

## Associated metabolites
3-Aminosalicylic acid

## Gene Ontology
Function: catalytic activity; transferase activity; transferase activity, transferring acyl groups; transferase activity, transferring acyl groups other than amino-acyl groups; acyltransferase activity; acetyltransferase activity
Process: metabolic process

Protein: NAT2 (UniProt Q1HRY2, HMDBP11520)